Possible Homo sapiens genes, matched automatically to the figure's text: GIP, PEPC, ASPA

Caption: Spatiotemporal metabolism in the apple fruit. Fruit metabolite and transcript abundance data from fruit cortex and pith tissues during different stages of development were used to develop a representative model of fruit cell metabolism. Space outside of the cell boundary is represented as the apoplastic space (includes cell wall). EFD: early fruit development; MFD: mid fruit development; LFD: late fruit development. Enzyme nomenclature: CwINV: cell wall invertase; NINV: neutral invertase; VINV: vacuolar invertase; SDH: sorbitol dehydrogenase; SUSY: sucrose synthase; SPS: sucrose phosphate synthase; FK: fructokinase; HXK: hexokinase; ASPA: asparaginase; GS: glutamine synthetase; MDH: malate dehydrogenase; PEPC: phosphoenolpyruvate carboxylase. PP metabolism indicates the phenylpropanoid metabolic pathway. Metabolite nomenclature: Sor: sorbitol; Suc: sucrose; Fru: fructose; Glc: glucose; F6P: fructose-6-phosphate; G6P: glucose-6-phosphate; G1P: glucose-1-phosphate; UDPG: uridine diphosphate-glucose; NDP-sugars: nucleoside diphosphate-sugars; PEP: phosphoenolpyruvate; OAA: oxaloacetic acid; Asn: asparagine; Gln: glutamine; Asp; aspartate; α-KG: α-keto glutarate. Bold arrows indicate higher flux; narrow arrows indicate medium flux and dashed lines indicate reduced flux
Paper: Higher growth of the apple (Malus × domestica Borkh.) fruit cortex is supported by resource intensive metabolism during early development. Shan Jing, et al. BMC Plant Biol. 2020;20:75. PMC7020378, F9
Pathway figure: Spatiotemporal metabolism in the apple fruit
